Possible Homo sapiens genes, matched automatically to the figure's text: AR, UGDH, UXS1, FRK, GPI, XK, MPI

Caption: The biosynthetic pathway for polysaccharides in Dendrobium officinale. The biosynthesis of polysaccharides contains sugar metabolism, UDP-saccharide metabolism, GDP-saccharide metabolism and polysaccharide formation. AR, aldose reductase; CSLA, cellulose synthase-like A; FRK, fructokinase; GAE, UDP-glucose A-4-epimerase; GER1, GDP-4-keto-6-deoxy-D-mannose-3,5-epimerase-4-reductase; GGP, glucose-1-phosphate guanylyltransferase; GGT, UDP-galacturonate decarboxylase; GMD, GDP-D-mannose-4,6-dehydratase; GMPP, mannose-1-phosphate guanylyl transferase; GPI, glucose-6-phosphate isomerase; GT, glycosyltransferases; HK, hexokinase; INV, invertase; KK, ketohexokinase; MAI, mannose isomerase; MPI, mannose-6-phosphate isomerase; PGM, phosphoglucomutase; PMM, phosphomannomutase; RHM, UDP-glucose 4, 6-dehydratase; RMD, GDP-4-dehydro-D-rhamnose reductase; SDH, sorbitol dehydrogenase; SPP, sucrose phosphate phosphatase; SPS, sucrose phosphate synthase; SuS, sucrose synthase; TSTA3, GDP-l-fucose synthase; UAE, UDP-glucuronate 4-epimerase; UAM, UDP-arabinopyranose mutase; UER1, 3,5-epimerase/4-reductase; UGDH, UDP-glucose dehydrogenase; UGE, UDP-glucuronate 4-epimerase; UGPase, UDP-glucose pyrophosphorylase; USP, UDP-sugar pyrophosphorylase; UXE, UDP-arabinose 4-epimerase; UXS1, UDP-glucuronate decarboxylase; XI, xylose isomerase; XK, xylulokinase.
Paper: Research Advances in Multi-Omics on the Traditional Chinese Herb Dendrobium officinale. Yue Wang, et al. Front Plant Sci. 2021;12:808228. PMC8787213, F2
Pathway figure: Research Advances in Multi-Omics on the Traditional Chinese Herb Dendrobium officinale
